1-deoxy-D-xylulose 5-phosphate biosynthesis in Geobacter sulfurreducens (strain ATCC 51573 / DSM 12127 / PCA)

Class: Metabolic intermediate biosynthesis

Sub-pathway: 1-deoxy-D-xylulose 5-phosphate from D-glyceraldehyde 3-phosphate and pyruvate
Step 1 of 1: 1-deoxy-D-xylulose-5-phosphate synthase 1, gene dxs1 (GSU0686), UniProt Q74FC3, EC 2.2.1.7
  D-glyceraldehyde 3-phosphate + pyruvate + H(+) = 1-deoxy-D-xylulose 5-phosphate + CO2 [RHEA:12605]
  Cofactors: Mg(2+), thiamine diphosphate
  Evidence for the pathway: by sequence model
Step 1 of 1: 1-deoxy-D-xylulose-5-phosphate synthase 2, gene dxs2 (GSU1764), UniProt Q74CB0, EC 2.2.1.7
  D-glyceraldehyde 3-phosphate + pyruvate + H(+) = 1-deoxy-D-xylulose 5-phosphate + CO2 [RHEA:12605]
  Cofactors: Mg(2+), thiamine diphosphate
  Function: Catalyzes the acyloin condensation reaction between C atoms 2 and 3 of pyruvate and glyceraldehyde 3-phosphate to yield 1-deoxy-D-xylulose-5-phosphate (DXP).
  Evidence for the pathway: by sequence model
